Organisms with evidence: Arabidopsis thaliana, Escherichia coli str. K-12 substr. MG1655, Thermotoga maritima, Nitratidesulfovibrio vulgaris, Bacillus subtilis, Corynebacterium glutamicum ATCC 13032, Thermus thermophilus HB8
Source: MetaCyc

Reactions in order:
1. ATP + 5-phospho-α-D-ribose 1-diphosphate <=> 1-(5-phospho-β-D-ribosyl)-ATP + diphosphate (EC 2.4.2.17)
   enzyme: ATP-phosphoribosyl  transferase [Arabidopsis thaliana], encoded by AtATP-PRT2 (At1g09795); inhibited by L-histidine, 1,2,4-triazole-3-alanine; located in chloroplast
   enzyme: ATP-phosphoribosyl transferase [Arabidopsis thaliana], encoded by AtATP-PRT1 (At1g58080); inhibited by L-histidine, 1,2,4-triazole-3-alanine; located in chloroplast
   enzyme: ATP phosphoribosyltransferase [Escherichia coli], encoded by hisG (b2019); inhibited by 2,4-dinitrophenol (competitive), L-histidine (allosteric), AMP (competitive); located in cytosol
   enzyme: ATP phosphoribosyltransferase [Thermotoga maritima], encoded by hisG
2. 1-(5-phospho-β-D-ribosyl)-ATP + H2O => 1-(5-phospho-β-D-ribosyl)-AMP + diphosphate + H+ (EC 3.6.1.31)
   enzyme: phosphoribosyl-ATP pyrophosphatase [Escherichia coli], encoded by hisI (b2026); located in cytosol
   enzyme: phosphoribosyl-ATP pyrophosphohydrolase [Arabidopsis thaliana], encoded by At-IE (At1g31860); located in chloroplast
   enzyme: phosphoribosyl-ATP pyrophosphatase, gene not recorded
   enzyme: phosphoribosyl-ATP pyrophosphatase [Thermotoga maritima], encoded by hisI-E
   enzyme: phosphoribosyl-ATP pyrophosphatase [Desulfovibrio vulgaris], encoded by Q72CU7
3. 1-(5-phospho-β-D-ribosyl)-AMP + H2O => 1-(5-phospho-β-D-ribosyl)-5-[(5-phosphoribosylamino)methylideneamino]imidazole-4-carboxamide (EC 3.5.4.19)
   enzyme: phosphoribosyl-AMP cyclohydrolase [Arabidopsis thaliana], encoded by At-IE (At1g31860); located in chloroplast
   enzyme: phosphoribosyl-AMP cyclohydrolase, gene not recorded
   enzyme: phosphoribosyl-AMP cyclohydrolase [Escherichia coli], encoded by hisI (b2026); located in cytosol
   enzyme: phosphoribosyl-AMP cyclohydrolase [Thermotoga maritima], encoded by hisI-E
4. 1-(5-phospho-β-D-ribosyl)-5-[(5-phosphoribosylamino)methylideneamino]imidazole-4-carboxamide => phosphoribulosylformimino-AICAR-phosphate (EC 5.3.1.16)
   enzyme: N1-((5'-phosphoribosyl)-formimino)-5-iminoimidazole-4-carboxyamide ribonucleotide isomerase, gene not recorded
   enzyme: 1-(5-phosphoribosyl)-5-[(5-phosphoribosylamino)methylideneamino]imidazole-4-carboxamide isomerase [Escherichia coli], encoded by hisA (b2024); located in cytosol
   enzyme: phosphoribosyl-formimino-5-aminoimidazole-4-carboxamide ribonucleotide isomerase [Arabidopsis thaliana], encoded by HISN3 (At2g36230); located in chloroplast
   enzyme: 1-(5-phosphoribosyl)-5-[(5-phosphoribosylamino)methylideneamino]imidazole-4-carboxamide isomerase [Thermotoga maritima], encoded by hisA
5. phosphoribulosylformimino-AICAR-phosphate + L-glutamine => H+ + L-glutamate + D-erythro-1-(imidazol-4-yl)-glycerol 3-phosphate + 5-amino-1-(5-phospho-D-ribosyl)imidazole-4-carboxamide (EC 4.3.2.10)
   enzyme: imidazole-glycerol-phosphate synthase [Thermotoga maritima], encoded by hisF (TM_1036) + hisH (TM_1038)
   enzyme: imidazole-glycerol-phosphate synthase [Arabidopsis thaliana], encoded by At-HF (At4g26900); located in chloroplast
   enzyme: imidazole glycerol phosphate synthase [Escherichia coli], encoded by hisH (b2023) + hisF (b2025); inhibited by Mg2+, Mn2+; located in cytosol
6. D-erythro-1-(imidazol-4-yl)-glycerol 3-phosphate => 3-(imidazol-4-yl)-2-oxopropyl phosphate + H2O (EC 4.2.1.19)
   enzyme: imidazoleglycerol-phosphate dehydratase [Escherichia coli], encoded by hisB (b2022); cofactors: Mg2+; inhibited by phosphate (competitive), Zn2+, 3-amino-1,2,4-triazole (competitive); located in cytosol
   enzyme: imidazoleglycerolphosphate dehydratase [Arabidopsis thaliana], encoded by HISN5A (At3g22425); activated by 2-mercaptoethanol, Mn2+; inhibited by 1,2,4-triazole-3-alanine; located in chloroplast
   enzyme: imidazoleglycerol phosphate dehydratase, gene not recorded
   enzyme: imidazoleglycerolphosphate dehydratase [Thermotoga maritima], encoded by hisB
7. 3-(imidazol-4-yl)-2-oxopropyl phosphate + L-glutamate <=> L-histidinol phosphate + 2-oxoglutarate (EC 2.6.1.9)
   enzyme: histidinol-phosphate aminotransferase [Escherichia coli], encoded by hisC (b2021); located in cytosol
   enzyme: histidinol phosphate aminotransferase, gene not recorded
   enzyme: L-histidinol-phosphate:2-oxoglutarate aminotransferase, gene not recorded (protein histidinol-phosphate aminotransferase)
   enzyme: histidinol phosphate aminotransferase [Thermotoga maritima], encoded by hisC
   enzyme: histidinol phosphate aminotransferase [Bacillus subtilis], encoded by hisC
8. L-histidinol phosphate + H2O => histidinol + phosphate (EC 3.1.3.15)
   enzyme: histidinol phosphate phosphatase [Arabidopsis thaliana], encoded by HISN7 (At4g39120)
   enzyme: histidinol-phosphatase [Corynebacterium glutamicum], encoded by hisN (Cgl0799); cofactors: Mg2+
   enzyme: L-histidinol-phosphate phosphatase [Escherichia coli], encoded by phoA (b0383); located in periplasm (sensu Gram-negative Bacteria)
   enzyme: histidinol-phosphatase [Escherichia coli], encoded by hisB (b2022); cofactors: Mg2+; inhibited by histidinol (competitive), L-histidine (competitive); located in cytosol
   enzyme: histidinol phosphate phosphatase [Thermus thermophilus], encoded by hisK (Q5SLG2); cofactors: Fe2+, Zn2+
9. histidinol + NAD+ <=> H+ + histidinal + NADH (EC 1.1.1.23)
   enzyme: histidinol dehydrogenase, gene not recorded; activated by Mn2+; inhibited by Cu2+, Zn2+, Mg2+, Ca2+
   enzyme: histidinol dehydrogenase [Escherichia coli], encoded by hisD (b2020); cofactors: Mn2+; located in cytosol
10. histidinal + NAD+ + H2O => 2 H+ + L-histidine + NADH (EC 1.1.1.23)
   enzyme: histidinal dehydrogenase, gene not recorded (protein histidinol dehydrogenase)
   enzyme: histidinal dehydrogenase [Escherichia coli], encoded by hisD (b2020); cofactors: Mn2+; located in cytosol
   enzyme: histidinol dehydrogenase, gene not recorded

Genes (20): AtATP-PRT2, AtATP-PRT1, hisG, hisI, At-IE, hisI-E, Q72CU7, hisA, HISN3, hisF, hisH, At-HF, hisB, HISN5A, hisC, HISN7, hisN, phoA, hisK, hisD

The pathway described above is: L-histidine biosynthesis

Identifier: HISTSYN-PWY
Pathway class: L-histidine Biosynthesis
Part of: superpathway of histidine, purine, and pyrimidine biosynthesis
Linked pathways: 5-amino-1-(5-phospho-D-ribosyl)imidazole-4-carboxamide -> Inosine-5'-phosphate Biosynthesis; 5-phospho-α-D-ribose 1-diphosphate -> PRPP biosynthesis
Expected taxonomic range: Archaea; Fungi; Viridiplantae; Bacteria
